Relations of Homo sapiens UBA5 in Comparative Toxicogenomics Database, through Pathway Commons
Gene-to-gene relations here were derived automatically, often by joining two papers through a shared chemical. They need not mean that one gene acts on the other.

UBA5 has its state changed by ABCC1 [PMID 12018890, 23052202, 26598702]; AQP9 [PMID 15336539, 16968895, 19100828, 23563754, 25953102, 26598702]; CSF3 [PMID 22940758, 26598702]; SLC2A1 [PMID 17064664, 26598702].
UBA5 is affected by 17beta-estradiol [PMID 20068009, 31614463, 32145629]; 2,2',4,4'-Tetrabromodiphenyl ether [PMID 31675489]; 2,4,6-tribromophenol [PMID 31675489]; 2,4-dibromophenyl 2,4,6-tribromophenyl ether [PMID 31675489]; 3,3',5,5'-tetrabromobisphenol A [PMID 31675489]; 4,4'-sulfonyldiphenol [PMID 34186270]; Arsenic Trioxide [PMID 26598702]; FR900359 [PMID 37730182]; Resveratrol [PMID 23557933]; aflatoxin B1 [PMID 27153756]; all-trans-retinoic acid [PMID 33167477]; aristolochic acid A [PMID 33212167]; benzo[a]pyrene [PMID 33278487]; bisphenol A [PMID 29275510, 30816183, 31675489, 32145629, 32528016, 34947998]; caffeine [PMID 35688186]; chenodeoxycholic acid [PMID 33819548]; copper(II) sulfate [PMID 19549813]; cyclosporin A [PMID 27989131, 33819548]; decabromodiphenyl ether [PMID 31675489]; deoxycholic acid [PMID 33819548]; dicrotophos [PMID 28302478]; glycochenodeoxycholic acid [PMID 33819548]; glycocholic acid [PMID 33819548]; glycodeoxycholic acid [PMID 33819548]; ivermectin [PMID 32959892].
UBA5 is affected by methylparaben [PMID 31745603]; nefazodone [PMID 33819548]; quercetin [PMID 21632981]; sunitinib [PMID 31533062]; valproic acid [PMID 15901671, 23179753, 29154799].